Possible Mus musculus genes, matched automatically to the figure's text: Tab2, Tab1, ras

Caption: Model of thrombin and p38 regulation of ERK1/2 and α-catenin phosphorylation. A, thrombin induces p38 activation via a noncanonical ubiquitin-driven TAB1/TAB2-dependent pathway, whereas thrombin-activated PAR1 stimulates ERK1/2 activation through a canonical three-tiered kinase cased mediated by G protein-stimulated Ras-Raf-MEK induced ERK1/2 activation. The p38 MAPK negatively regulates ERK1/2 signaling, resulting in amplified ERK1/2 phosphorylation induced by thrombin. However, the mechanism p38 and ERK1/2 of convergence is not known. B, inhibition of p38 by SB203580 blocks α-catenin basal phosphorylation at S652. However, depletion of p38α by siRNA fails to affect basal phosphorylation of α-catenin, suggesting that another kinase may function redundantly to phosphorylation α-catenin in the absence of p38α expression. ERK, extracellular signal–regulated protein kinase; PAR1, protease-activated receptor-1; TAB1, transforming growth factor-β-activated kinase 1-binding protein 1.
Paper: Phosphoproteomic analysis of thrombin- and p38 MAPK-regulated signaling networks in endothelial cells. Olivia Molinar-Inglis, et al. J Biol Chem. 2022 Apr;298(4):101801. PMC8987612, F9
Pathway figure: Phosphoproteomic analysis of thrombin- and p38 MAPK-regulated signaling networks in endothelial cells
